sphinganine:NADP+ 3-oxidoreductase
KEGG reaction R02978

Equation
Sphinganine + NADP+ <=> 3-Dehydrosphinganine + NADPH + H+

Compounds
NADPH (C00005, C21H30N7O17P3)
NADP+ (C00006, C21H29N7O17P3)
H+ (C00080, H)
Sphinganine (C00836, C18H39NO2)
3-Dehydrosphinganine (C02934, C18H37NO2)

Substrate-product pairs
NADPH / NADP+ (RC00001)
Sphinganine / 3-Dehydrosphinganine (RC00089)

Pathways
Sphingolipid metabolism (map00600)
Metabolic pathways (map01100)

Modules
Ceramide biosynthesis (M00094)
Sphingosine biosynthesis (M00099)

Enzymes
3-dehydrosphinganine reductase (EC 1.1.1.102)

Orthologs
3-dehydrosphinganine reductase (KDSR, kdsr, K04708): human KDSR; budding yeast TSC10; Arabidopsis TSC10A, TSC10B

Cross-references
RHEA: 22643
